Curated chemical-gene interactions, Comparative Toxicogenomics Database
Organism: Rattus norvegicus

Effects on cell and tissue processes:
- the compound results in increased negative regulation of sensory perception of pain (PMID 33712283)

Compound: cannabinoid CB2 receptor agonist ABK5 (MeSH C000719156)
